A KEGG reference pathway (all organisms)

[Interactions and regulation]
  IL6 activates the complex of IL6ST + IL6R.
  IFNA activates the complex of IFNAR2 + IFNAR1.
  TNF activates TNFRSF1A and TNFRSF1B.
  CCL1 activates CCR8 and ACKR4.
  CCL25 activates CCR9 and ACKR4.
  CCL19 activates ACKR4 and CCR7.
  CCL21 activates ACKR4 and CCR7.
  CCL3 activates CCR5.
  CCL4 activates CCR5.
  CXCL1_2_3 activates CXCR1 and CXCR2.
  CXCL5_6 activates CXCR1 and CXCR2.
  IL8 activates CXCR1 and CXCR2.
  IL2 activates the complex of IL2RG + IL2RB + IL2RA and the complex of IL2RG + IL2RB.
  IL4 activates the complex of IL4R + IL2RG.
  IL7 activates the complex of IL7R + IL2RG.
  IL11 activates the complex of IL11RA + IL6ST.
  IL12A/IL12B activates the complex of IL12RB2 + IL12RB1.
  IL23A activates the complex of IL12RB1 + IL23R.
  IFNB activates the complex of IFNAR2 + IFNAR1.
  IFNW activates the complex of IFNAR2 + IFNAR1.
  IFNK activates the complex of IFNAR2 + IFNAR1.
  IFNE activates the complex of IFNAR2 + IFNAR1.
  IFNG activates the complex of IFNGR2 + IFNGR1.
  LTA activates TNFRSF1A, TNFRSF1B, TNFRSF3 and TNFRSF14.
  LTB activates TNFRSF3.
  TNFSF14 activates TNFRSF3, TNFRSF14 and TNFRSF6B.
  TNFSF6 activates TNFRSF6B and TNFRSF6.
  TGFB1 is linked to the complex of TGFBR1 + TGFBR2 (relation type not given).
  TGFB2 is linked to the complex of TGFBR1 + TGFBR2 (relation type not given).
  TGFB3 is linked to the complex of TGFBR1 + TGFBR2 and the complex of ACVRL1 + TGFBR2 (relation type not given).
  GDF15 is linked to TGFBR2 (relation type not given).
  BMP2 activates the complex of BMPR1A + ACVR2A, the complex of BMPR1A + ACVR2B, the complex of BMPR1A + BMPR2, the complex of ACVR2A + BMPR1B, the complex of BMPR1B + ACVR2B and the complex of BMPR2 + BMPR1B.
  BMP4 activates the complex of BMPR1A + ACVR2A, the complex of BMPR1A + ACVR2B, the complex of BMPR1A + BMPR2, the complex of ACVR2A + BMPR1B, the complex of BMPR1B + ACVR2B and the complex of BMPR2 + BMPR1B.
  GDF5 activates the complex of BMPR1A + ACVR2A, the complex of BMPR1A + ACVR2B, the complex of BMPR1A + BMPR2, the complex of ACVR2A + BMPR1B, the complex of BMPR1B + ACVR2B and the complex of BMPR2 + BMPR1B.
  GDF6 activates the complex of BMPR1A + ACVR2A, the complex of BMPR1A + ACVR2B, the complex of BMPR1A + BMPR2, the complex of ACVR2A + BMPR1B, the complex of BMPR1B + ACVR2B and the complex of BMPR2 + BMPR1B.
  CCL17 activates CCR4.
  CCL22 activates CCR4.
  CCL5 activates CCR4, CCR5, CCR3 and CCR1.
  PPBP activates CXCR2.
  PF4 activates CXCR3.
  CXCL9 activates CXCR3.
  CXCL10 activates CXCR3.
  CXCL11 activates CXCR3.
  IL9 activates the complex of IL9R + IL2RG.
  IL15 activates the complex of IL15RA + IL2RG + IL2RB.
  IL21 activates the complex of IL21R + IL2RG.
  IL27/EBI3 activates the complex of IL27RA + IL6ST.
  IL31 activates the complex of IL31RA + OSMR.
  IL1A activates the complex of IL1RAP + IL1R1 and IL1R2.
  IL1B activates the complex of IL1RAP + IL1R1 and IL1R2.
  IL1RN activates IL1R2.
  IL1RN inhibits the complex of IL1RAP + IL1R1.
  IL36RN activates the complex of IL1RAP + IL1RL2.
  TNFSF15 activates TNFRSF6B and TNFRSF25.
  TNFSF10 activates TNFRSF10A_B, TNFRSF10C and TNFRSF10D.
  GDF2 is linked to the complex of ACVRL1 + ACVR2A and the complex of ACVRL1 + BMPR2 (relation type not given).
  BMP10 is linked to the complex of ACVRL1 + ACVR2A and the complex of ACVRL1 + BMPR2 (relation type not given).
  INHA is linked to ACVR2A and ACVR2B (relation type not given).
  BMP3 is linked to ACVR2B (relation type not given).
  GDF7 activates the complex of BMPR1A + ACVR2A, the complex of BMPR1A + ACVR2B, the complex of BMPR1A + BMPR2, the complex of ACVR2A + BMPR1B, the complex of BMPR1B + ACVR2B and the complex of BMPR2 + BMPR1B.
  BMP15 activates the complex of BMPR2 + BMPR1B.
  CCL3 activates CCR1.
  CCL8 activates CCR5, ACKR4, CCR2 and CCR1.
  CCL9 activates CCR1.
  CCL14 activates CCR1.
  CXCL13 activates CXCR3 and CXCR5.
  CXCL12 activates CXCR4 and CXCR7.
  CXCL16 activates CXCR6.
  TSLP activates the complex of TSLPR + IL7R.
  IL3 activates the complex of IL3RA + CSF2RB.
  CLCF1 activates the complex of CNTFR + LIFR + IL6ST.
  CNTF activates the complex of CNTFR + LIFR + IL6ST.
  CTF1/CTF2 activates the complex of LIFR + IL6ST.
  LIF activates the complex of LIFR + IL6ST.
  IL36A activates the complex of IL1RAP + IL1RL2.
  IL36B activates the complex of IL1RAP + IL1RL2.
  IL36G activates the complex of IL1RAP + IL1RL2.
  IL1F10 activates the complex of IL1RAP + IL1RL2.
  IL37 activates the complex of IL18RAP + IL18R1.
  IL18 activates the complex of IL18RAP + IL18R1.
  EDA activates EDAR.
  EDA activates EDA2R.
  NGFA/NGFB activates NGFR.
  GDF10 is linked to the complex of ACVR1B + ACVR2A (relation type not given).
  GDF11 is linked to the complex of TGFBR1 + ACVR2A, the complex of TGFBR1 + ACVR2B, the complex of ACVR1B + ACVR2A and the complex of ACVR1B + ACVR2B (relation type not given).
  CCL16 activates CCR1.
  CCL15_23 activates CCR1.
  CCL15_23 activates CCR3.
  CCL13 activates CCR1, CCR3, ACKR4 and CCR2.
  CCL6 activates CCR1, CCR3 and CCR2.
  IL5 activates the complex of IL5RA + CSF2RB.
  CSF2 activates the complex of CSF2RB + CSF2RA.
  IL4 activates IL4R, the complex of IL13RA1 + IL4R and the complex of IL4R + IL13RA2.
  OSM activates the complex of LIFR + IL6ST.
  OSM activates the complex of OSMR + IL6ST.
  IL17A activates the complex of IL17RA + IL17RC.
  IL33 activates the complex of IL1RL1 + IL1RAP.
  TNFSF11 activates TNFRSF11B and TNFRSF11A.
  TNFSF12 activates TNFRSF12A.
  TNFSF7 activates TNFRSF7.
  TNFSF8 activates TNFRSF8.
  INHBA is linked to the complex of ACVR1B + ACVR2A and the complex of ACVR1B + ACVR2B (relation type not given).
  INHBB is linked to the complex of ACVR1B + ACVR2A, the complex of ACVR1B + ACVR2B, the complex of ACVR1C + ACVR2A and the complex of ACVR1C + ACVR2B (relation type not given).
  GDF1 is linked to the complex of ACVR1B + ACVR2A, the complex of ACVR1B + ACVR2B, the complex of ACVR1C + ACVR2A and the complex of ACVR1C + ACVR2B (relation type not given).
  GDF3 is linked to the complex of ACVR1B + ACVR2A, the complex of ACVR1B + ACVR2B, the complex of ACVR1C + ACVR2A and the complex of ACVR1C + ACVR2B (relation type not given).
  NODAL is linked to the complex of ACVR1B + ACVR2A, the complex of ACVR1B + ACVR2B, the complex of ACVR1C + ACVR2A and the complex of ACVR1C + ACVR2B (relation type not given).
  MSTN activates the complex of TGFBR1 + ACVR2B and the complex of ACVR1B + ACVR2B.
  BMP5 activates the complex of ACVR2A + ACVR1, the complex of ACVR1 + ACVR2B, the complex of BMPR2 + ACVR1, the complex of BMPR1A + ACVR2A, the complex of BMPR1A + ACVR2B, the complex of BMPR1A + BMPR2, the complex of BMPR1B + ACVR2A, the complex of BMPR1B + ACVR2B and the complex of BMPR2 + BMPR1B.
  BMP6 activates the complex of ACVR2A + ACVR1, the complex of ACVR1 + ACVR2B, the complex of BMPR2 + ACVR1, the complex of BMPR1A + ACVR2A, the complex of BMPR1A + ACVR2B, the complex of BMPR1A + BMPR2, the complex of BMPR1B + ACVR2A, the complex of BMPR1B + ACVR2B and the complex of BMPR2 + BMPR1B.
  BMP7 activates the complex of ACVR2A + ACVR1, the complex of ACVR1 + ACVR2B, the complex of BMPR2 + ACVR1, the complex of BMPR1A + ACVR2A, the complex of BMPR1A + ACVR2B, the complex of BMPR1A + BMPR2, the complex of BMPR1B + ACVR2A, the complex of BMPR1B + ACVR2B and the complex of BMPR2 + BMPR1B.
  BMP8 activates the complex of ACVR2A + ACVR1, the complex of ACVR1 + ACVR2B, the complex of BMPR2 + ACVR1, the complex of BMPR1A + ACVR2A, the complex of BMPR1A + ACVR2B, the complex of BMPR1A + BMPR2, the complex of BMPR1B + ACVR2A, the complex of BMPR1B + ACVR2B and the complex of BMPR2 + BMPR1B.
  CCL7 activates CCR1, CCR3 and CCR2.
  CCL2 activates CCR2.
  CCL11 activates CCR3.
  CCL24 activates CCR3.
  CCL26 activates CCR3.
  XCL activates XCR1.
  IL13 activates the complex of IL13RA1 + IL4R, the complex of IL4R + IL13RA2, IL13RA1 and IL13RA2.
  IL10 activates the complex of IL10RB + IL10RA.
  IL19 activates the complex of IL20RA + IL20RB.
  IL17F activates the complex of IL17RA + IL17RC.
  IL17B activates IL17RB.
  IL17C activates IL17RE.
  TNFSF5 activates TNFRSF5.
  TNFSF9 activates TNFRSF9.
  TNFSF4 activates TNFRSF4.
  TNFSF18 activates TNFRSF18.
  GDF9 is linked to the complex of ACVR1B + BMPR2 (relation type not given).
  CCL27 activates CCR2, CCR3 and CCR10.
  CCL28 activates CCR3 and CCR10.
  CCL20 activates CCR6.
  CX3CL1 activates CX3CR1.
  EPO activates EPOR.
  GH activates GHR.
  PRL activates PRLR.
  THPO activates TPOR.
  IL20 activates the complex of IL20RA + IL20RB and the complex of IL22RA1 + IL20RB.
  IL24 activates the complex of IL20RA + IL20RB and the complex of IL22RA1 + IL20RB.
  IL22 activates the complex of IL10RB + IL22RA1.
  IL26 activates the complex of IL20RA + IL10RB.
  IL17E activates the complex of IL17RB + IL17RA.
  IL16 activates CD4.
  TNFSF13 activates TNFRSF17 and TNFRSF13B.
  TNFSF13B activates TNFRSF17, TNFRSF13B and TNFRSF13C.
  AMH is linked to the complex of ACVR1 + AMHR2 and the complex of BMPR1A + AMHR2 (relation type not given).
  CSF3 activates CSF3R.
  LEP activates LEPR.
  IFNL2_3 activates the complex of IL10RB + IFNLR1.
  IFNL1 activates the complex of IL10RB + IFNLR1.
  IL34 activates CSF1R.
  CSF1 activates CSF1R.

[Orthologs on the map]
  nerve growth factor, beta (NGFB, K02582): human NGF
  tumor necrosis factor receptor superfamily member 16 (NGFR, TNFRSF16, K02583): human NGFR
  tumor necrosis factor superfamily, member 2 (TNF, TNFA, K03156): human TNF
  lymphotoxin beta (TNF superfamily, member 3) (LTB, TNFC, K03157): human LTB
  tumor necrosis factor receptor superfamily member 1A (TNFRSF1A, TNFR1, K03158): human TNFRSF1A
  lymphotoxin beta receptor TNFR superfamily member 3 (TNFRSF3, LTBR, K03159): human LTBR
  tumor necrosis factor receptor superfamily member 5 (TNFRSF5, CD40, K03160): human CD40
  tumor necrosis factor ligand superfamily member 5 (TNFSF5, CD40L, K03161): human CD40LG
  C-X-C chemokine receptor type 1 (CXCR1, IL8RA, K04175): human CXCR1
  C-C chemokine receptor type 1 (CCR1, CD191, K04176): human CCR1
  C-C chemokine receptor type 2 (CCR2, CD192, K04177): human CCR2
  C-C chemokine receptor type 3 (CCR3, CD193, K04178): human CCR3
  C-C chemokine receptor type 4 (CCR4, CD194, K04179): human CCR4
  C-C chemokine receptor type 5 (CCR5, CD195, K04180): human CCR5
  C-C chemokine receptor type 6 (CCR6, CD196, K04181): human CCR6
  C-C chemokine receptor type 7 (CCR7, CD197, K04182): human CCR7
  C-C chemokine receptor type 8 (CCR8, CDw198, K04183): human CCR8
  C-C chemokine receptor type 9 (CCR9, CDw199, K04184): human CCR9
  C-C chemokine receptor type 10 (CCR10, K04185): human CCR10
  atypical chemokine receptor 4 (ACKR4, CCRL1, K04186): human ACKR4
  C-X-C chemokine receptor type 3 (CXCR3, GPR9, K04188): human CXCR3
  C-X-C chemokine receptor type 4 (CXCR4, CD184, K04189): human CXCR4
  C-X-C chemokine receptor type 5 (CXCR5, BLR1, K04190): human CXCR5
  C-X-C chemokine receptor type 6 (CXCR6, CD186, K04191): human CXCR6
  CX3C chemokine receptor 1 (CX3CR1, K04192): human CX3CR1
  XC chemokine receptor 1 (XCR1, K04193): human XCR1
  C-X-C chemokine receptor type 7 (atypical chemokine receptor 3) (CXCR7, ACKR3, K04304): human ACKR3
  interleukin 1 alpha (IL1A, K04383): human IL1A
  interleukin 1 receptor type I (IL1R1, CD121a, K04386): human IL1R1
  interleukin 1 receptor type II (IL1R2, CD121b, K04387): human IL1R2
  TGF-beta receptor type-2 (TGFBR2, K04388) [EC 2.7.11.30]: human TGFBR2
  tumor necrosis factor ligand superfamily member 6 (TNFSF6, FASL, K04389): human FASLG
  tumor necrosis factor receptor superfamily member 6 (TNFRSF6, FAS, K04390): human FAS
  interleukin 1 beta (IL1B, K04519): human IL1B
  bone morphogenetic protein 4 (BMP4, K04662): human BMP2, BMP4
  bone morphogenetic protein 5 (BMP5, K04663): human BMP5
  growth differentiation factor 5 (GDF5, K04664): human GDF7, GDF6, GDF5
  anti-mullerian hormone (AMH, K04665): human AMH
  nodal (NODAL, K04666): human NODAL
  inhibin beta A chain (INHBA, K04667): human INHBA, INHBB, INHBC, INHBE
  activin receptor type-2A (ACVR2A, K04670) [EC 2.7.11.30]: human ACVR2A
  bone morphogenetic protein receptor type-2 (BMPR2, K04671) [EC 2.7.11.30]: human BMPR2
  anti-mullerian hormone receptor type-2 (AMHR2, K04672) [EC 2.7.11.30]: human AMHR2
  bone morphogenetic protein receptor type-1A (BMPR1A, ALK3, K04673) [EC 2.7.11.30]: human BMPR1A
  TGF-beta receptor type-1 (TGFBR1, ALK5, K04674) [EC 2.7.11.30]: human TGFBR1
  activin receptor type-1 (ACVR1, ALK2, K04675) [EC 2.7.11.30]: human ACVR1
  interferon gamma (IFNG, K04687): human IFNG
  tumor necrosis factor ligand superfamily member 10 (TNFSF10, TRAIL, K04721): human TNFSF10
  tumor necrosis factor receptor superfamily member 10A/B (TNFRSF10A_B, TRAILR1_2, K04722): human TNFRSF10D, TNFRSF10C, TNFRSF10B, TNFRSF10A
  interleukin 1 receptor accessory protein (IL1RAP, K04723): human IL1RAP
  interleukin 3 (IL3, K04736): human IL3
  interleukin 3 receptor alpha (IL3RA, CD123, K04737): human IL3RA
  cytokine receptor common subunit beta (CSF2RB, IL3RB, K04738): human CSF2RB
  C-X-C chemokine receptor type 2 (CXCR2, IL8RB, K05050): human CXCR2
  interleukin 6 receptor (IL6R, CD126, K05055): human IL6R
  interleukin 11 receptor alpha (IL11RA, K05056): human IL11RA
  oncostatin M receptor (OSMR, K05057): human OSMR
  leukemia inhibitory factor receptor (LIFR, CD118, K05058): human LIFR
  ciliary neurotrophic factor receptor (CNTFR, K05059): human CNTFR
  interleukin 6 signal transducer (IL6ST, GP130, K05060): human IL6ST
  granulocyte colony-stimulating factor receptor (CSF3R, CD114, K05061): human CSF3R
  leptin receptor (LEPR, CD295, K05062): human LEPR
  interleukin 12 receptor beta-1 (IL12RB1, CD212, K05063): human IL12RB1
  interleukin 12 receptor beta-2 (IL12RB2, K05064): human IL12RB2
  interleukin 23 receptor (IL23R, K05065): human IL23R
  granulocyte-macrophage colony-stimulating factor receptor alpha (CSF2RA, GMCSFR, K05066): human CSF2RA
  interleukin 5 receptor alpha (IL5RA, CD125, K05067): human IL5RA
  interleukin 2 receptor alpha (IL2RA, CD25, K05068): human IL2RA
  interleukin 2 receptor beta (IL2RB, CD122, K05069): human IL2RB
  interleukin 2 receptor gamma (IL2RG, CD132, K05070): human IL2RG
  interleukin 4 receptor (IL4R, CD124, K05071): human IL4R
  interleukin 7 receptor (IL7R, CD127, K05072): human IL7R
  interleukin 9 receptor (IL9R, CD129, K05073): human IL9R
  interleukin 15 receptor alpha (IL15RA, CD215, K05074): human IL15RA
  interleukin 21 receptor (IL21R, CD360, K05075): human IL21R
  interleukin 13 receptor alpha-1 (IL13RA1, CD213A1, K05076): human IL13RA1
  interleukin 13 receptor alpha-2 (IL13RA2, CD213A2, K05077): human IL13RA2
  thymic stromal-derived lymphopoietin receptor (TSLPR, K05078): human CRLF2
  erythropoietin receptor (EPOR, K05079): human EPOR
  growth hormone receptor (GHR, K05080): human GHR
  prolactin receptor (PRLR, K05081): human PRLR
  thrombopoietin receptor (TPOR, MPL, K05082): human MPL
  macrophage colony-stimulating factor 1 receptor (CSF1R, FMS, K05090) [EC 2.7.10.1]: human CSF1R
  interferon receptor 1 (IFNAR1, K05130): human IFNAR1
  interferon receptor 2 (IFNAR2, K05131): human IFNAR2
  interferon gamma receptor 1 (IFNGR1, CD119, K05132): human IFNGR1
  interferon gamma receptor 2 (IFNGR2, K05133): human IFNGR2
  interleukin 10 receptor alpha (IL10RA, CD210A, K05134): human IL10RA
  interleukin 10 receptor beta (IL10RB, CD210B, K05135): human IL10RB
  interleukin 20 receptor alpha (IL20RA, K05136): human IL20RA
  interleukin 20 receptor beta (IL20RB, K05137): human IL20RB
  interleukin 22 receptor alpha 1 (IL22RA1, K05138): human IL22RA1
  interferon lambda receptor 1 (IFNLR1, IL28RA, K05140): human IFNLR1
  tumor necrosis factor receptor superfamily member 1B (TNFRSF1B, TNFR2, K05141): human TNFRSF1B
  tumor necrosis factor receptor superfamily member 4 (TNFRSF4, OX40, K05142): human TNFRSF4
  tumor necrosis factor receptor superfamily member 6B (TNFRSF6B, DCR3, K05143): human TNFRSF6B
  tumor necrosis factor receptor superfamily member 7 (TNFRSF7, CD27, K05144): human CD27
  tumor necrosis factor receptor superfamily member 8 (TNFRSF8, CD30, K05145): human TNFRSF8
  tumor necrosis factor receptor superfamily member 9 (TNFRSF9, CD137, K05146): human TNFRSF9
  tumor necrosis factor receptor superfamily member 11A (TNFRSF11A, RANK, K05147): human TNFRSF11A
  tumor necrosis factor receptor superfamily member 11B (TNFRSF11B, OPG, K05148): human TNFRSF11B
  tumor necrosis factor receptor superfamily member 12A (TNFRSF12A, FN14, K05149): human TNFRSF12A
  tumor necrosis factor receptor superfamily member 13B (TNFRSF13B, TACI, K05150): human TNFRSF13B
  tumor necrosis factor receptor superfamily member 13C (TNFRSF13C, BAFFR, K05151): human TNFRSF13C
  tumor necrosis factor receptor superfamily member 14 (TNFRSF14, HVEM, K05152): human TNFRSF14
  tumor necrosis factor receptor superfamily member 17 (TNFRSF17, BCMA, K05153): human TNFRSF17
  tumor necrosis factor receptor superfamily member 18 (TNFRSF18, GITR, K05154): human TNFRSF18
  tumor necrosis factor receptor superfamily member 19 (TNFRSF19, TROY, K05155): human TNFRSF19
  tumor necrosis factor receptor superfamily member 19-like (RELT, TNFRSF19L, K05156): human RELT
  tumor necrosis factor receptor superfamily member 21 (TNFRSF21, DR6, K05157): human TNFRSF21
  tumor necrosis factor receptor superfamily member 25 (TNFRSF25, K05160): human TNFRSF25
  tumor necrosis factor receptor superfamily member EDAR (EDAR, K05162): human EDAR
  tumor necrosis factor receptor superfamily member 27 (EDA2R, TNFRSF27, K05163): human EDA2R
  interleukin 17 receptor A (IL17RA, CD217, K05164): human IL17RA
  interleukin 17 receptor B (IL17RB, IL17RH1, K05165): human IL17RB
  interleukin 17 receptor C (IL17RC, IL17RL, K05166): human IL17RC
  interleukin 17 receptor E (IL17RE, K05168): human IL17RE
  interleukin 1 receptor-like 1 (IL1RL1, ST2, K05171): human IL33R
  interleukin 1 receptor-like 2 (IL1RL2, IL1RRP2, K05172): human IL36R
  interleukin 18 receptor 1 (IL18R1, IL1RRP, K05173): human IL18R1
  interleukin 18 receptor accessory protein (IL18RAP, ACPL, K05174): human IL18RAP
  interleukin 6 (IL6, K05405): human IL6
  interleukin 12A (IL12A, K05406): human IL12A
  platelet factor 4 (PF4, CXCL4, K05407): human PF4, PF4V1
  C-C motif chemokine 3 (CCL3, K05408): human 101060267, CCL3L3, CCL3, CCL3L1
  interferon alpha (IFNA, K05414): human IFNA1, IFNA2, IFNA4, IFNA5, IFNA6, IFNA7, IFNA8, IFNA10, IFNA13, IFNA14, IFNA16, IFNA17, IFNA21
  interferon beta (IFNB, K05415): human IFNB1
  C-X-C motif chemokine 9 (CXCL9, K05416): human CXCL9
  interleukin 11 (IL11, K05417): human IL11
  oncostatin M (OSM, K05418): human OSM
  leukemia inhibitory factor (LIF, K05419): human LIF
  ciliary neurotrophic factor (CNTF, K05420): human CNTF
  cardiotrophin-like cytokine factor 1 (CLCF1, BSF3, K05421): human CLCF1
  cardiotrophin 1 (CTF1, CT1, K05422): human CTF1
  granulocyte colony-stimulating factor (CSF3, GCSF, K05423): human CSF3
  leptin (LEP, K05424): human LEP
  interleukin 12B (IL12B, K05425): human IL12B
  interleukin 23 subunit alpha (IL23A, K05426): human IL23A
  granulocyte-macrophage colony-stimulating factor (CSF2, GMCSF, K05427): human CSF2
  interleukin 5 (IL5, K05428): human IL5
  interleukin 2 (IL2, K05429): human IL2
  interleukin 4 (IL4, K05430): human IL4
  interleukin 7 (IL7, K05431): human IL7
  interleukin 9 (IL9, K05432): human IL9
  interleukin 15 (IL15, K05433): human IL15
  interleukin 21 (IL21, K05434): human IL21
  interleukin 13 (IL13, K05435): human IL13
  thymic stromal lymphopoietin (TSLP, K05436): human TSLP
  erythropoietin (EPO, K05437): human EPO
  growth hormone (GH, K05438): human CSH1, CSH2, CSHL1, GH1, GH2
  prolactin (PRL, K05439): human PRL
  interferon omega (IFNW, K05440): human IFNW1
  interferon kappa (IFNK, K05441): human IFNK
  interferon epsilon (IFNE, K05442): human IFNE
  interleukin 10 (IL10, CSIF, K05443): human IL10
  interleukin 19 (IL19, K05444): human IL24, IL19, IL20
  interleukin 22 (IL22, IL-TIF, K05445): human IL22
  interleukin 26 (IL26, K05446): human IL26
  interferon lambda 1 (IFNL1, IL29, K05447): human IFNL2, IFNL3, IFNL1
  nerve growth factor, alpha (NGFA, K05451)
  macrophage colony-stimulating factor 1 (CSF1, MCSF, K05453): human CSF1
  lymphotoxin alpha (TNF superfamily, member 1) (LTA, TNFB, K05468): human LTA
  tumor necrosis factor ligand superfamily member 4 (TNFSF4, OX40L, K05469): human TNFSF4
  tumor necrosis factor ligand superfamily member 7 (TNFSF7, CD70, K05470): human CD70
  tumor necrosis factor ligand superfamily member 8 (TNFSF8, CD153, K05471): human TNFSF8
  tumor necrosis factor ligand superfamily member 9 (TNFSF9, CD137L, K05472): human TNFSF9
  tumor necrosis factor ligand superfamily member 11 (TNFSF11, RANKL, K05473): human TNFSF11
  tumor necrosis factor ligand superfamily member 12 (TNFSF12, TWEAK, K05474): human TNFSF12
  tumor necrosis factor ligand superfamily member 13 (TNFSF13, APRIL, K05475): human TNFSF13
  tumor necrosis factor ligand superfamily member 13B (TNFSF13B, TNFSF20, K05476): human TNFSF13B
  tumor necrosis factor ligand superfamily member 14 (TNFSF14, LIGHT, K05477): human TNFSF14
  tumor necrosis factor ligand superfamily member 15 (TNFSF15, VEGI, K05478): human TNFSF15
  tumor necrosis factor ligand superfamily member 18 (TNFSF18, GITRL, K05479): human TNFSF18
  ectodysplasin-A (EDA, K05480): human EDA
  interleukin 1 receptor antagonist (IL1RN, IL1F3, K05481): human IL1RN
  interleukin 18 (IL18, IL1F4, K05482): human IL18
  interleukin 36 receptor antagonist protein (IL36RN, IL1F5, K05483): human IL36RN
  interleukin 36 alpha (IL36A, IL1F6, K05484): human IL36A
  interleukin 37 (IL37, IL1F7, K05485): human IL37
  interleukin 36 beta (IL36B, IL1F8, K05486): human IL36B
  interleukin 36 gamma (IL36G, IL1F9, K05487): human IL36G
  interleukin 1 family member 10 (IL1F10, FKSG75, K05488): human IL38
  interleukin 17A (IL17A, CTLA8, K05489): human IL17A
  interleukin 17B (IL17B, CX1, K05490): human IL17B
  interleukin 17C (IL17C, CX2, K05491): human IL17C
  interleukin 17D (IL17D, IL27, K05492): human IL17D
  interleukin 17E (IL17E, IL25, K05493): human IL25
  interleukin 17F (IL17F, ML1, K05494): human IL17F
  growth differentiation factor 1 (GDF1, K05495): human GDF1
  bone morphogenetic protein 3 (BMP3, K05496): human BMP3
  growth differentiation factor 8 (MSTN, GDF8, K05497): human MSTN
  bone morphogenetic protein 15 (BMP15, GDF9B, K05498): human BMP15
  inhibin, alpha (INHA, K05500): human INHA
  growth differentiation factor 2 (GDF2, BMP9, K05503): human GDF2
  growth differentiation factor 15 (GDF15, K05504): human GDF15
  C-X-C motif chemokine 1/2/3 (CXCL1_2_3, GRO, K05505): human CXCL1, CXCL2, CXCL3
  C-X-C motif chemokine 5/6 (CXCL5_6, SCYB5_6, K05506): human CXCL6, CXCL5
  C motif chemokine (XCL, SCM1, K05507): human XCL1, XCL2
  C-X3-C motif chemokine 1 (CX3CL1, NTT, K05508): human CX3CL1
  C-C motif chemokine 7 (CCL7, K05509): human CCL7
  C-C motif chemokine 6 (CCL6, K05510)
  C-C motif chemokine 15/23 (CCL15_23, K05511): human CCL15, CCL23
  C-C motif chemokine 19 (CCL19, ELC, K05512): human CCL19
  C-C motif chemokine 28 (CCL28, K05513): human CCL28
  C-C motif chemokine 1 (CCL1, K05514): human 101060271, CCL26, CCL1, CCL14, CCL16, CCL17, CCL18, CCL22, CCL24
  T-cell surface glycoprotein CD4 (CD4, K06454): human CD4
  thrombopoietin (THPO, K06854): human THPO
  platelet basic protein (PPBP, CXCL7, K10029): human PPBP
  interleukin 8 (IL8, CXCL8, K10030): human CXCL8
  C-X-C motif chemokine 12 (CXCL12, K10031): human CXCL12
  C-X-C motif chemokine 13 (CXCL13, K10032): human CXCL13
  C-X-C motif chemokine 14 (CXCL14, SCYB14, K10033): human CXCL14
  C-X-C motif chemokine 15 (CXCL15, K10034)
  C-X-C motif chemokine 16 (CXCL16, K10035): human CXCL16
  C-C motif chemokine 5 (CCL5, K12499): human CCL5
  C-X-C motif chemokine 10 (CXCL10, IP10, K12671): human CXCL10
  C-X-C motif chemokine 11 (CXCL11, I-TAC, K12672): human CXCL11
  C-C motif chemokine 4 (CCL4, K12964): human 101060278, CCL4L1, CCL4, CCL4L2
  interleukin 33 (IL33, K12967): human IL33
  C-C motif chemokine 25 (CCL25, K13072): human CCL25
  transforming growth factor beta-1 (TGFB1, K13375): human TGFB1
  transforming growth factor beta-2 (TGFB2, K13376): human TGFB2
  transforming growth factor beta-3 (TGFB3, K13377): human TGFB3
  activin receptor type-1B (ACVR1B, ALK4, K13567) [EC 2.7.11.30]: human ACVR1B
  activin receptor type-1C (ACVR1C, ALK7, K13568) [EC 2.7.11.30]: human ACVR1C
  bone morphogenetic protein receptor type-1B (BMPR1B, ALK6, K13578) [EC 2.7.11.30]: human BMPR1B
  activin receptor-like kinase 1 (ACVRL1, ALK1, K13594) [EC 2.7.11.30]: human ACVRL1
  activin receptor type-2B (ACVR2B, K13596) [EC 2.7.11.30]: human ACVR2B
  C-C motif chemokine 2 (CCL2, MCP1, K14624): human CCL2
  C-C motif chemokine 20 (CCL20, K14625): human CCL20
  C-C motif chemokine 21 (CCL21, SLC, K16062): human CCL21
  C-C motif chemokine 13 (CCL13, K16595): human CCL13
  C-C motif chemokine 8 (CCL8, K16596): human CCL8
  C-C motif chemokine 11 (CCL11, K16597): human CCL11
  C-C motif chemokine 27 (CCL27, K16598): human CCL27
  bone morphogenetic protein 6 (BMP6, K16620): human BMP6
  bone morphogenetic protein 7 (BMP7, K16621): human BMP7
  bone morphogenetic protein 8 (BMP8, K16622): human BMP8A, BMP8B
  interleukin 27 receptor alpha (IL27RA, K19598): human IL27RA
  growth differentiation factor 6 (GDF6, K20012): human GDF6
  growth differentiation factor 7 (GDF7, K20013): human GDF7
  C-C motif chemokine 17 (CCL17, K21083): human CCL17
  C-C motif chemokine 14 (CCL14, K21092): human CCL14
  C-C motif chemokine 16 (CCL16, K21093): human CCL16
  C-C motif chemokine 18 (CCL18, K21094): human CCL18
  C-C motif chemokine 22 (CCL22, K21095): human CCL22
  C-C motif chemokine 26 (CCL26, K21096): human CCL26
  C-C motif chemokine 24 (CCL24, K21097): human CCL24
  bone morphogenetic protein 2 (BMP2, K21283): human BMP2
  C-X-C motif chemokine 17 (CXCL17, K22627): human CXCL17
  interleukin 16 (IL16, K22628): human IL16
  interleukin 27 subunit alpha (IL27, IL27A, K22629): human IL27
  interleukin 31 receptor subunit alpha (IL31RA, K22630): human IL31RA
  interleukin 31 (IL31, K22631): human IL31
  interleukin 32 (IL32, K22632): human IL32
  interleukin 34 (IL34, K22633): human IL34
  interleukin 20 (IL20, K22667): human IL20
  interleukin 24 (IL24, K22668): human IL24
  interferon lambda 2/3 (IFNL2_3, IL28, K22669): human IFNL2, IFNL3
  bone morphogenetic protein 10 (BMP10, K22670): human BMP10
  C-C motif chemokine 9 (CCL9, K22671)
  growth differentiation factor 3 (GDF3, K22672): human GDF3
  growth differentiation factor 9 (GDF9, K22673): human GDF9
  growth differentiation factor 10 (GDF10, BMP3B, K22674): human GDF10
  growth differentiation factor 11 (GDF11, K22679): human GDF11
  inhibin beta B chain (INHBB, K22687): human INHBB
  inhibin beta C chain (INHBC, K22688): human INHBC
  inhibin beta E chain (INHBE, K22689): human INHBE
  tumor necrosis factor receptor superfamily member 10C (TNFRSF10C, TRAILR3, K22701): human TNFRSF10C
  tumor necrosis factor receptor superfamily member 10D (TNFRSF10D, TRAILR4, K22702): human TNFRSF10D
  cardiotrophin 2 (CTF2, K24382)
  interleukin 27 subunit beta (EBI3, IL27B, K24476): human EBI3
  RELT-like protein (RELL, K26541): human RELL2, RELL1

Name of this pathway: Cytokine-cytokine receptor interaction
KEGG reference pathway map04060
Class: Environmental Information Processing > Signaling molecules and interaction

Cytokines are soluble extracellular proteins or glycoproteins that are crucial intercellular regulators and mobilizers of cells engaged in innate as well as adaptive inflammatory host defenses, cell growth, differentiation, cell death, angiogenesis, and development and repair processes aimed at the restoration of homeostasis. Cytokines are released by various cells in the body, usually in response to an activating stimulus, and they induce responses through binding to specific receptors on the cell surface of target cells. Cytokines can be grouped by structure into different families and their receptors can likewise be grouped.

[Network elements (human)]
  BMP15 signaling pathway (N01455)
  Myostatin signaling pathway (N01457)

[References]
  Turner MD et al. Cytokines and chemokines: At the crossroads of cell signalling and inflammatory disease. Biochim Biophys Acta 1843:2563-2582 (2014) doi:10.1016/j.bbamcr.2014.05.014
  Brocker C et al. Evolutionary divergence and functions of the human interleukin (IL) gene family. Hum Genomics 5:30-55 (2010) doi:10.1186/1479-7364-5-1-30
  Akdis M et al. Interleukins (from IL-1 to IL-38), interferons, transforming growth factor beta, and TNF-alpha: Receptors, functions, and roles in diseases. J Allergy Clin Immunol 138:984-1010 (2016) doi:10.1016/j.jaci.2016.06.033
  Boulanger MJ and Garcia KC. Shared cytokine signaling receptors: structural insights from the gp130 system. Adv Protein Chem 68:107-46 (2004) doi:10.1016/S0065-3233(04)68004-1
  Allan SM et al. Interleukin-1 and neuronal injury. Nat Rev Immunol 5:629-40 (2005) doi:10.1038/nri1664
  Lopetuso LR et al. Opposing Functions of Classic and Novel IL-1 Family Members in Gut Health and Disease. Front Immunol 4:181 (2013) doi:10.3389/fimmu.2013.00181
  Iwakura Y et al. Functional specialization of interleukin-17 family members. Immunity 34:149-62 (2011) doi:10.1016/j.immuni.2011.02.012
  Fischer P and Hilfiker-Kleiner D. Survival pathways in hypertrophy and heart failure: the gp130-STAT3 axis. Basic Res Cardiol 102:279-97 (2007) doi:10.1007/s00395-007-0658-z
  Richards CD. The enigmatic cytokine oncostatin m and roles in disease. ISRN Inflamm 2013:512103 (2013) doi:10.1155/2013/512103
  Zhang Q et al. Structures and biological functions of IL-31 and IL-31 receptors. Cytokine Growth Factor Rev 19:347-56 (2008) doi:10.1016/j.cytogfr.2008.08.003
  Meenhuis A et al. The deubiquitinating enzyme DUB2A enhances CSF3 signalling by attenuating lysosomal routing of the CSF3 receptor. Biochem J 434:343-51 (2011) doi:10.1042/BJ20101628
  de Weerd NA and Nguyen T. The interferons and their receptors--distribution and regulation. Immunol Cell Biol 90:483-91 (2012) doi:10.1038/icb.2012.9
  Aggarwal BB. Signalling pathways of the TNF superfamily: a double-edged sword. Nat Rev Immunol 3:745-56 (2003) doi:10.1038/nri1184
  Ashkenazi A. Targeting death and decoy receptors of the tumour-necrosis factor superfamily. Nat Rev Cancer 2:420-30 (2002) doi:10.1038/nrc821
  Seeger P et al. The TGF-beta superfamily in dendritic cell biology. Cytokine Growth Factor Rev 26:647-57 (2015) doi:10.1016/j.cytogfr.2015.06.002
  Wakefield LM and Hill CS. Beyond TGFbeta: roles of other TGFbeta superfamily members in cancer. Nat Rev Cancer 13:328-41 (2013) doi:10.1038/nrc3500
  Mueller TD and Nickel J. Promiscuity and specificity in BMP receptor activation. FEBS Lett 586:1846-59 (2012) doi:10.1016/j.febslet.2012.02.043
  PubMed ids linked to this entry: 12189384, 12949498, 15500860, 16034365, 17530315, 18926762, 21106488, 21155715, 21349428, 22410872, 22710174, 23612460, 23847622, 24381786, 24892271, 26115564, 27577879
